microRNA: hsa-let-7i-5p
Species: Mus musculus
Database: miRTarBase
Content: experimentally tested microRNA to target interactions; genes are those of the organism named

Weak evidence from HITS-CLIP聽, PMID 24038734 (2):
- Ankrd69 (ankyrin repeat domain 69)
- Thbs1 (thrombospondin 1)
